MIBiG BGC0001279: deoxysambucinol, sambucinol, roridin E

Organism: Paramyrothecium roridum (NCBI taxon 1859971)
Biosynthetic class: terpene
Locus: AF009418.1
Annotation: completeness unknown, quality questionable, entry retired (Reference sequence contains only a single gene).

Compounds
deoxysambucinol: C15H22O3, 250.1569 Da; SMILES CC1=CC23[C@](CC1)([C@]4(CC[C@H]([C@]4(O2)CO)O3)C)C; database ids pubchem:190753
sambucinol: C15H22O4, 266.1518 Da; SMILES CC1=CC23C(CC1)([C@]4(CC(C(C4(O2)CO)O3)O)C)C; database ids pubchem:356939
roridin E: C29H38O8, 514.2567 Da; SMILES [H][C@]12C[C@@]3([H])OC(=O)\C=C/C=C/[C@@]([H])(OCC\C(C)=C\C(=O)OC[C@@]4(CCC(C)=C[C@@]4([H])O1)[C@]3(C)[C@]21CO1)[C@@H](C)O; database ids npatlas:NPA010487, pubchem:44593339

References: PMID 9529523